Regulon: PdxR regulon
Species: Mesorhizobium sp. BNC1
Database: RegPrecise 3
Biological process: Pyridoxine/pyridoxal homeostasis
Regulator family: GntR/MocR
Regulator locus tag: Meso_4362
Regulog: PdxR - Rhizobiales
Regulator type: Transcription factor
Size: 1 genes in 1 operons
Method: comparative genomics reconstruction; positions are relative to the first gene's start codon

Regulated operons:
- PdxR. Site: ACATGCCTTG-(13)-CAATGGCCTG-(6)-CCTGCCAATT at -70 (score 8.3). Genes: PdxR (Meso_4362): Transcriptional regulator for pyridoxine/pyridoxal homeostasis, GntR/MocR family.
